1,4'-Bipiperidine-1'-carboxylic acid
KEGG compound C16836
Also called: [1,4'-Bipiperidine]-1'-carboxylic acid

[Properties]
- Formula: C11H20N2O2
- Exact mass: 212.1525
- Mol weight: 212.29

[Reactions]
- Irinotecan + H2O <=> SN-38 + 1,4'-Bipiperidine-1'-carboxylic acid (R08255, EC 3.1.1.1)

[Cross-references]
- CAS: 1026078-50-1
- PubChem: 96023360
- ChEBI: 80763
- J-GLOBAL: J2.805.598F
